Category: Leukodystrophy
Organism: Homo sapiens
Source: UniProt keyword, keyword

Members (47):
1. ACBD5, ACER3, AIMP1, AIMP2, ARSA, ARSB, ASPA, ATP11A, CLDN11, CNP, DEGS1, EIF2B1, EIF2B2, EIF2B3, EIF2B4, EIF2B5, EPRS1, FA2H, FBP2, GALC, GFAP, GJC2, HIKESHI, HSPD1, HYCC1, LMNB1, MAL, NKX6-2, PLEKHG2, PLP1, POLR1A, POLR1C, POLR3A, POLR3B, POLR3K, PSAP, PYCR2, RARS1, RNF220, SLC35B2, SUMF1, TMEM106B, TMEM163, TMEM63A, TUBB4A, UFM1, VPS11